Tretinoin
Oryctolagus cuniculus, Comparative Toxicogenomics Database, MeSH D014212

Tretinoin results in increased expression of protein:
- JUN, MAPK8 (PMID 15961395)

Tretinoin results in increased phosphorylation of protein:
- JUN (PMID 15961395)

Tretinoin results in increased expression of mRNA:
- SFTPB (PMID 18435480)

Tretinoin results in decreased expression of protein:
- SOX9 (PMID 15961395)

Tretinoin results in decreased activity of protein:
- TGM1 (PMID 2884032)

Effects on cell and tissue processes:
- Tretinoin results in decreased androgen metabolic process, in Lacrimal Apparatus (PMID 16303967)
- [Tretinoin results in decreased androgen metabolic process] which results in decreased chemical synthesis of 6 beta-hydroxytestosterone, in Lacrimal Apparatus (PMID 16303967)
- [Tretinoin results in decreased androgen metabolic process] which results in decreased hydroxylation of Testosterone, in Lacrimal Apparatus (PMID 16303967)
- Tretinoin affects cholesterol metabolic process, in Trachea, Epithelial Cells, Cells, Cultured (PMID 2884032)
- [Tretinoin affects cholesterol metabolic process] which results in decreased abundance of cholesteryl sulfate, in Trachea, Epithelial Cells, Cells, Cultured (PMID 2884032)
- Tretinoin results in decreased positive regulation of epithelial cell differentiation, in Trachea, Epithelial Cells, Cells, Cultured (PMID 2884032)
